Target: BHLHE22
Organism: Homo sapiens
Identifier: Q8NFJ8
Protein name: Class E basic helix-loop-helix protein 22

Regulation collected from pathway and interaction resources:
- HOXA10 (Homeobox protein Hox-A10) induces transcription of BHLHE22 [TRRUST, DoRothEA confidence D; PMID 17350963]

Intercellular roles and location: intracellular